Organism: Homo sapiens

Regulation collected from pathway and interaction resources:
- AR (Androgen receptor) regulates transcription of [this gene product] [HTRIdb; PMID 20610535]

Intercellular roles and location: intracellular

Target: SPRYD3
Identifier: Q8NCJ5
Protein name: SPRY domain-containing protein 3